Review of natural compounds to regulate platelet aggregation: molecular mechanism and research advance
A review of natural compounds to regulate platelet aggregation: molecular mechanism and research advance. Yi Hou, et al. Front Pharmacol. 2025;16(NA). PMC12245885, F4

Natural compounds regulate platelet aggregation through arachidonic acid (ARA) metabolic pathway

Possible Homo sapiens genes, matched automatically to the figure's text: ABCC6, FOXC1, PAK3, PLA2G1B, PLA2G2A, PLA2G6, PLA2G3, PLA2G5, PLA2G7, PLA2G10, PLA2G12A, PLA2G12B, PLA2G2C, PLA2G2D, PLA2G2E, PLA2G2F, PLA2G4A, PLA2G4C, PLA2G4D, PIK3CA, PIK3CB, PIK3CD, PIK3CG, PIK3R3, PIK3R4, PIK3R5, PIK3R6, PIK3R1, PIK3R2, AKT1, AKT2, AKT3, PTGS1, HSPG2, PLCE1, PLCZ1, PLCB1, PLCB2, PLCB3, PLCB4, PLCD1, PLCD3, PLCD4, PLCG1, PLCG2, PRRT2, PRKCA, PRKCB, PRKCD, PRKCE, PRKCG, PRKCH, PRKCI, PRKCQ, PRKCZ, PRKD3, CRK, MAPK14, MAPK1, AIMP2, GRAP2, AHSA1, POLDIP2, MAPK11, MAPK12, MAPK13, KAT5
